Biomass reactions - Protein formation in an organism that the file does not name
Subsystem of OptFlux repository model iMA871, a genome-scale metabolic model of an organism that the file does not name. It holds 1 reaction.

1. Artificial reaction (1018)
   0.651 L-Lysine_C6H14N2O2 + 0.312 L-Phenylalanine_C9H11NO2 + 0.105 L-Methionine_C5H11NO2S + 1.033 L-Alanine_C3H7NO2 + 0.704 L-Leucine_C6H13NO2 + 0.628 L-Serine_C3H7NO3 + 0.536 L-Valine_C5H11NO2 + 0.862 Glycine_C2H5NO2 + 0.205 L-Histidine_C6H9N3O2 + 0.079 L-Cysteine_C3H7NO2S + 0.503 L-Threonine_C4H9NO3 + 30.489 H2O_H2O + 0.628 L-Aspartate_C4H7NO4 + 0.396 L-Isoleucine_C6H13NO2 + 0.899 L-Glutamate_C5H9NO4 + 0.209 L-Asparagine_C4H8N2O3 + 0.126 L-Tryptophan_C11H12N2O2 + 39.729 ATP_C10H16N5O13P3 + 0.413 L-Arginine_C6H14N4O2 + 0.205 L-Tyrosine_C9H11NO3 + 0.441 L-Proline_C5H9NO2 + 0.3 L-Glutamine_C5H10N2O3 => 39.729 Orthophosphate_H3O4P + Protein + 39.729 ADP_C10H15N5O10P2  (cytoplasm)